Regulon: UxuR regulon
Organism: Vibrio parahaemolyticus RIMD 2210633
Source: RegPrecise 3
Regulator type: Transcription factor
Regulation mode: repressor
Size: 10 genes in 4 operons
Method: comparative genomics reconstruction; positions are relative to the first gene's start codon
Biological process: Glucuronate utilization
Effector: Glucuronate
Regulator family: GntR/Others
Regulator locus tag: VPA1701
Regulog: UxuR - Vibrionales

Regulated operons:
- uxuR. Site: ATAGAGGTTGACCAATTG at -50 (score 5). Genes: uxuR (VPA1701): Uxu operon transcriptional regulator, GntR family.
- uxuQ-uxuM-uxuB-uxaC-kdgK-eda-ygjV. Sites: AAATTGATTGACCAAAAT at -197 (score 5.3); AAATTGGTTAACCAATTC at -163 (score 6); ACATTGGTAAACCAATTG at -48 (score 5.6). Genes: uxuQ (VPA1703): predicted TRAP-type glucuronate transporter, small membrane subunit; uxuM (VPA1704): predicted TRAP-type glucuronate transporter, large membrane subunit; uxuB (VPA1705): D-mannonate oxidoreductase (EC 1.1.1.57); uxaC (VPA1706): Uronate isomerase (EC 5.3.1.12); kdgK (VPA1707): 2-dehydro-3-deoxygluconate kinase (EC 2.7.1.45); eda (VPA1708): 2-dehydro-3-deoxyphosphogluconate aldolase (EC 4.1.2.14); ygjV (VPA1709): Conserved hypothetical protein.
- uxuP. Sites: GAATTGGTTAACCAATTT at -170 (score 6); ATTTTGGTCAATCAATTT at -136 (score 5.1); ATATTGGATAACCAATCC at -33 (score 5.1). Genes: uxuP (VPA1702): predicted TRAP-type glucuronate transporter, periplasmic subunit.
- uxuA. Site: AAAACGGTTAACCACATT at -140 (score 4.9). Genes: uxuA (VPA1700): Mannonate dehydratase (EC 4.2.1.8).
